MNXR150758: pimeloyl-[acyl-carrier protein] synthase

Reaction: 2 FMNH2 (MNXM1107623) + a long-chain fatty acyl-[acyl-carrier protein] (MNXM730372) + 3 O2 (MNXM735438) = 2 FMN (MNXM1364147) + an n-alkanal (MNXM726972) + pimeloyl-pantetheine-4-phosphorylserine residue (MNXM727685) + 3 H2O (WATER)
Not balanced or not checked.
Compounds:
- FMNH2 (MNXM1107623; chebi:57618), C17H21N4O9P, charge -2, SMILES CC1=C(C)C=C2C(=C1)NC1=C(NC(=O)NC1=O)N2C[C@H](O)[C@H](O)[C@H](O)COP(=O)([O-])[O-]
- a long-chain fatty acyl-[acyl-carrier protein] (MNXM730372; metacycM:Long-Chain-Acyl-ACPs), C27H48N3O9PS*3, charge -1, SMILES [*]CCCCCCCCCCCCC(=O)SCCNC(=O)CCNC(=O)[C@H](O)C(C)(C)COP(=O)([O-])OC[C@H](N[*])C([*])=O
- O2 (MNXM735438; chebi:15379), O2, charge 0, SMILES O=O
- FMN (MNXM1364147; chebi:17621), C17H21N4O9P, charge 0, SMILES CC1=C(C)C=C2C(=C1)N=C1C(=O)NC(=O)N=C1N2C[C@H](O)[C@H](O)[C@H](O)COP(=O)(O)O
- an n-alkanal (MNXM726972; chebi:12834), C3H5O*, charge 0, SMILES [*]CCC=O
- pimeloyl-pantetheine-4-phosphorylserine residue (MNXM727685; chebi:78846), C21H34N3O11PS*2, charge -2, SMILES [*]N[C@@H](COP(=O)([O-])OCC(C)(C)[C@@H](O)C(=O)NCCC(=O)NCCSC(=O)CCCCCC(=O)[O-])C([*])=O
- H2O (WATER; mnx:WATER), H2O, charge 0, SMILES [H]O[H]
EC numbers: 1.14.14.46 (pimeloyl-[acyl-carrier protein] synthase)

The same reaction in each source database:
- MetaCyc RXN-13834: a long-chain fatty acyl-[acyl-carrier protein] + 2 a reduced flavodoxin + 3 dioxygen => a pimeloyl-[acp] + a 1-alkanal + 2 an oxidized flavodoxin + 3 H2O + H+
